Dihydroresorcinol (cpd00784) in ModelSEED biochemistry

formula C6H7O2, charge -1, mass 112.0; SMILES O=C1[CH-]C(=O)CCC1; InChIKey OXUZMGQKLDBBEC-UHFFFAOYSA-N

Synonyms: 1,3-Cyclohexanedione; Cyclohexane-1,3-dione; cyclohexane-1,3-dione

KEGG C01066; MetaCyc CYCLOHEXANE-13-DIONE; ChEBI 17766

Formed in:
- 3-Hydroxycyclohexanone + A <=> Dihydroresorcinol + AH2 (rxn06343, EC 1.1.99.26)
- 3-Hydroxycyclohexanone + Acceptor <=> Dihydroresorcinol + Donor-H2 (rxn17756, EC 1.1.99.26)
- 3-Hydroxycyclohexanone + Sulfur-Acceptors <=> 3 H+ + Dihydroresorcinol + Donor-H2 (rxn49019)
Consumed in:
- H2O + Dihydroresorcinol => 5-Oxohexanoate (rxn02298, EC 3.7.1.10)